Text mining of the figure suggests these Homo sapiens genes: ACTR2, LIFR, KIT, LTB, BMP2, LEP, LEPR, AGT, EPO, EDA, EDAR, PRL, TPO

Caption: The six genes are enriched in the top 2 significant pathways(red, up-regulated). (A) Chemokine signaling pathway. (B) Cytokine-cytokine receptor interaction.
Paper: Driver pattern identification over the gene co-expression of drug response in ovarian cancer by integrating high throughput genomics data. Xinguo Lu, et al. Sci Rep. 2017;7:16188. PMC5700962, F7
Pathway figure: Six genes are enriched in the top 2 significant pathways(red, up-regulated)
